N-acetylneuraminate degradation in Pongo abelii (Sumatran orangutan) (Pongo pygmaeus abelii)

Class: Amino-sugar metabolism

Member: N-acetylneuraminate lyase, gene NPL, UniProt Q5RDY1, EC 4.1.3.3
  aceneuramate = aldehydo-N-acetyl-D-mannosamine + pyruvate [RHEA:23296]
  Location: Cytoplasm
  Evidence for the pathway: by similarity
